Ligand: Nptn
Organism: Mus musculus
Protein name: Neuroplastin

Receptors in cell-cell communication lists:
- Dlg4 (MAGUK scaffold protein DLG4): listed by NicheNet v1; predicted
- Gabra1 (Gamma-aminobutyric acid receptor subunit alpha-1): listed by NicheNet v1; predicted
- Gabra2 (Gamma-aminobutyric acid receptor subunit alpha-2): listed by NicheNet v1; predicted
- Gabra3 (Gamma-aminobutyric acid receptor subunit alpha-3): listed by NicheNet v1; predicted
- Gabra4 (Gamma-aminobutyric acid receptor subunit alpha-4): listed by NicheNet v1; predicted
- Gabra5 (Gamma-aminobutyric acid receptor subunit alpha-5): listed by NicheNet v1; predicted
- Gabra6 (Gamma-aminobutyric acid receptor subunit alpha-6): listed by NicheNet v1; predicted
- Gabrb1 (Gamma-aminobutyric acid receptor subunit beta-1): listed by NicheNet v1; predicted
- Gabrb2 (Gamma-aminobutyric acid receptor subunit beta-2): listed by NicheNet v1; predicted
- Gabrb3 (Gamma-aminobutyric acid receptor subunit beta-3): listed by NicheNet v1; predicted
- Gabrg2 (Gamma-aminobutyric acid receptor subunit gamma-2): listed by NicheNet v1; predicted
- Gabrg3 (Gamma-aminobutyric acid receptor subunit gamma-3): listed by NicheNet v1; predicted
- Gabrq (Gamma-aminobutyric acid receptor subunit theta): listed by NicheNet v1; predicted